Reaction: S-Adenosyl-L-methionine + 16-Methoxy-2,3-dihydro-3-hydroxytabersonine <-> S-Adenosyl-L-homocysteine + Desacetoxyvindoline (SABIO-RK)